Kinetic measurements of one enzymatic reaction
Escherichia coli: peptide deformylase (EC 3.5.1.88), def (P0A6K3). Source: Continuous spectrophotometric assay of peptide deformylase (PMID 9234895).
  forward direction; rate law Michaelis-Menten; recombinant; pH 7, 23 °C; kcat/Km(N-Formyl-Met-Leu) 2.3e+05 M^-1 s^-1, concentration(N-Formyl-Met-Leu) 0 to 0.0002 M, Km(N-Formyl-Met-Leu) 0.00084 ± 0.00018 M, kcat 194 ± 15 s^-1

Reaction: H2O + N-Formyl-Met-Leu <-> Formate + Met-Leu (SABIO-RK)